One subsystem of OptFlux repository model iCM925, a genome-scale metabolic model of an organism that the file does not name: 5 reactions and 5 genes.

reaction | equation | compartment | EC | gene rule | PMID
Citrate synthase | accoa + h2o + oaa -> cit + coa + h | cytoplasm | 2.3.3.1, 2.3.3.16, 2.3.3.3 | - | -
Fumarase | mal-L -> fum + h2o | cytoplasm | 4.2.1.2 | Cbei_0189 or Cbei_0190 | -
ICOR | icit + nadp <-> h + nadph + oxsucc | cytoplasm | - | Cbei_4199 | -
OOR | akg + coa + fdxox <-> co2 + fdxrd + h + succoa | cytoplasm | - | Cbei_4041 or Cbei_4042 | -
Succinyl-CoA synthetase (ADP-forming) | adp + pi + succoa -> atp + coa + succ | cytoplasm | 6.2.1.5 | - | -

Genes: Cbei_0189, Cbei_0190, Cbei_4199, Cbei_4041, Cbei_4042

Subsystem: Citrate cycle (TCA cycle)